Mitochondrial carriers in oxidative phosphorylation and energy metabolism
The peculiar properties of mitochondrial carriers of the SLC25 family. Edmund R.S. Kunji, et al. Biochem J. 2025 Aug;482(15). PMC12410006, F2

The SLC25 mitochondrial carriers (yellow) and SLC54 mitochondrial pyruvate carrier (orange/red) play essential roles in energy metabolism from the breakdown of sugars and fat. The mitochondrial outer membrane is permeable to molecules through voltage-dependent anion channels (grey) [22], whereas the mitochondrial inner membrane is impermeable, forms characteristic invaginations, called cristae, and contains the complexes of the respiratory chain (green) [23–32] and ATP synthase (blue) [33]. All carrier models were determined by Alphafold 3.0 [1], except for the human uncoupling protein1 (SLC25A7, UCP1) [2,34] and calcium-binding N-terminal domains of the human mitochondrial aspartate/glutamate carrier (AGC) and ATP-Mg/Pi carrier (APC) [3,4]. The pathway reactions and transport steps are shown in red and the proton translocation steps in black arrows. Q, coenzyme Q; CoA, coenzyme A; CI, CII, CIII and CIV, complexes I, II, III and IV, respectively; FI, FII and FIII, long or short chain dehydrogenases, flavin transfer protein and flavin transfer protein dehydrogenase, respectively. The membranes and compartments are labelled in blue

Text mining of the figure suggests these Homo sapiens genes: CIC, C3, F2, F3, UCP1
